Signaling pathways triggered by traditional medicine-derived SCFAs
Short Chain Fatty Acids: Essential Weapons of Traditional Medicine in Treating Inflammatory Bowel Disease. Yuan Yao, et al. Molecules. 2024 Jan;29(2). PMC10818876, F2

The signaling pathways triggered by traditional medicine-derived SCFAs. Some decoctions/compounds in traditional Chinese medicines alleviate colitis by inducing the production of various SCFAs such as acetate, butyrate, and valerate, which target several signaling pathways such as GPRs to trigger the production of various barrier-supporting proteins such as the tight junction proteins, mucins, and immunomodulatory cytokines such as IL-22, which play a critical role in maintaining gut homeostasis. SCFAs also suppress pro-inflammatory pathways such as the TLR-NF-κB pathway, the NLRP3 inflammasome, and IL-6 mediated AKT pathway to down-regulate the production of pro-inflammatory cytokines such as TNF-α, IL-1β, and IL-8, which may influence IBD by regulating the recruitment of multiple immune cells to the site of inflammation. SCFAs may promote PPARγ production via the NF-κB pathway, then suppress the level of RORγT to control Th17 cell differentiation and interfere with inflammation by regulating the balance of Th17/Treg cells. Regulation of the AKT/STAT3 signaling pathway through SCFA production is an important mechanism in the treatment of colon inflammation by some traditional drugs. Abbreviations: (1) Baicalein; (2) Polysaccharides (CCP) and berberine (BBR); (3) Berberine; (4) Gegen Qinlian Decoction (GQD); (5) Qingchang Huashi Formula (QHF); (6) Pulsatilla decoction (PD); (7) Pulsatilla chinensis saponin (PCS); (8) Polysaccharides from Astragalus membranaceus and Codonopsis pilosula (PAC); (9) Polysaccharide of Hericium erinaceus mycelium (HEM); (10) Herba Origani Extract Pulvis (HOEP); (11) Paeonol (Pae); (12) Huangqin Decoction (HQD); (13) Sishen Wan (SSW); (14) Composite Sophora colon-soluble Capsule (CSCC); (15) Acorn-fed ham; (16) Fermented astragalus (FA); (17) Indigo naturalis; (18) Schisandra chinensis polysaccharide (SCP); (19) Galangin; (20) Pinocembrin (PIN)

Candidate Homo sapiens genes, from OCR of the figure and alias matching: MTOR, MYD88, NLRP3, AHR, GSDMD, HIF1A, STAT3
